A KEGG ortholog group

Pathways
cGMP-PKG signaling pathway (map04022)
Sphingolipid signaling pathway (map04071)
Neuroactive ligand-receptor interaction (map04080)
Complement and coagulation cascades (map04610)
Inflammatory mediator regulation of TRP channels (map04750)
Regulation of actin cytoskeleton (map04810)
Chagas disease (map05142)
African trypanosomiasis (map05143)
Pathways in cancer (map05200)

Diseases
Hereditary angioedema (H01006)

Functional classification
KEGG Orthology (KO) > Brite Hierarchies > Protein families: metabolism > Peptidases and inhibitors
KEGG Orthology (KO) > Brite Hierarchies > Protein families: signaling and cellular processes > Exosome
KEGG Orthology (KO) > Brite Hierarchies > Protein families: signaling and cellular processes > Cytokines and neuropeptides
Peptidases and inhibitors > Peptidase inhibitors > Family I25: cystatin family
Exosome > Exosomal proteins > Exosomal proteins of hepatic cells
Exosome > Exosomal proteins > Exosomal proteins of other cancer cells
Cytokines and neuropeptides > Neuropeptides > GPCR binding

This ortholog is kininogen.
KEGG ortholog K03898
Symbol: KNG, BK

Genes in model organisms
Homo sapiens (human): KNG1
Mus musculus (house mouse): Kng1, Kng2
Rattus norvegicus (rat): Kng2, Kng2l1, Kng1
Danio rerio (zebrafish): kng1

Cross-references
GO: 0004869

References
Taylor SL et al. Endothelial cell permeability during hantavirus infection involves factor XII-dependent increased activation of the kallikrein-kinin system. PLoS Pathog 9:e1003470 (2013) doi:10.1371/journal.ppat.1003470
